manumycin
Mus musculus, Comparative Toxicogenomics Database, MeSH C054474

Interactions in context:
- manumycin inhibits the reaction [Acetaminophen results in increased expression of CYBB mRNA] (PMID 19739265)
- manumycin inhibits the reaction [Acetaminophen results in increased expression of FASL mRNA] (PMID 19739265)
- manumycin inhibits the reaction [Acetaminophen results in increased activity of HRAS protein] (PMID 19739265)
- manumycin inhibits the reaction [Acetaminophen results in increased expression of IFNG mRNA] (PMID 19739265)
- manumycin inhibits the reaction [Acetaminophen results in increased expression of IFNG protein] (PMID 19739265)
- geraniol promotes the reaction [manumycin inhibits the reaction [[Alendronate co-treated with Lovastatin co-treated with lipopolysaccharide, E coli O55-B5] results in increased secretion of IL18 protein]] (PMID 21430599)
- manumycin inhibits the reaction [[Alendronate co-treated with Lovastatin co-treated with lipopolysaccharide, E coli O55-B5] results in increased secretion of IL18 protein] (PMID 21430599)
- geraniol promotes the reaction [manumycin inhibits the reaction [[Alendronate co-treated with Lovastatin co-treated with lipopolysaccharide, E coli O55-B5] results in increased secretion of IL1B protein]] (PMID 21430599)
- manumycin inhibits the reaction [[Alendronate co-treated with Lovastatin co-treated with lipopolysaccharide, E coli O55-B5] results in increased secretion of IL1B protein] (PMID 21430599)
- manumycin inhibits the reaction [Acetaminophen results in increased phosphorylation of and results in increased activity of MAPK8 protein] (PMID 19739265)
- manumycin inhibits the reaction [Acetaminophen results in increased phosphorylation of and results in increased activity of MAPK9 protein] (PMID 19739265)
- manumycin inhibits the reaction [Acetaminophen results in increased expression of NOS2 mRNA] (PMID 19739265)
- manumycin inhibits the reaction [Acetaminophen results in increased expression of NOS2 protein] (PMID 19739265)
- geraniol promotes the reaction [manumycin inhibits the reaction [[Alendronate co-treated with Lovastatin co-treated with lipopolysaccharide, E coli O55-B5] results in increased secretion of TNF protein]] (PMID 21430599)
- manumycin inhibits the reaction [Acetaminophen results in increased expression of TNF mRNA] (PMID 19739265)
- manumycin inhibits the reaction [Acetaminophen results in increased expression of TNF protein] (PMID 19739265)
- manumycin inhibits the reaction [[Alendronate co-treated with Lovastatin co-treated with lipopolysaccharide, E coli O55-B5] results in increased secretion of TNF protein] (PMID 21430599)

Effects on cell and tissue processes:
- manumycin inhibits the reaction [[Alendronate co-treated with Lovastatin co-treated with lipopolysaccharide, E coli O55-B5] results in increased negative regulation of cholesterol biosynthetic process], in RAW 264.7 Cells (PMID 21430599)
- geraniol promotes the reaction [manumycin inhibits the reaction [[Alendronate co-treated with Lovastatin co-treated with lipopolysaccharide, E coli O55-B5] results in increased positive regulation of inflammatory response]], in RAW 264.7 Cells (PMID 21430599)
- manumycin inhibits the reaction [[Alendronate co-treated with Lovastatin co-treated with lipopolysaccharide, E coli O55-B5] results in increased positive regulation of inflammatory response], in RAW 264.7 Cells (PMID 21430599)
